MNXR193997: reaction in the MetaNetX namespace

Reaction: H(+) [side 1] + ADP [side 1] + C-terminal proteinogenic amino-acid residue [side 1] + phosphate [side 1] = ATP [side 1] + C-terminal proteinogenic amino-acid residue [side 2] + H2O [side 1]
Mass and charge balanced. Transport between compartments.
EC numbers: 7.4.2

The same reaction in each source database:
- MetaCyc TRANS-RXN-398: a peptide [outside] + ATP [inside] + H2O [inside] => a peptide [inside] + ADP [inside] + phosphate [inside] + H+ [inside]
